Organism: Mus musculus
Source: TRRUST v2
Content: regulatory links found by sentence-based text mining and checked by hand

Activated targets (2):
- Tnf (tumor necrosis factor): PMID 16798734
- Il1b (interleukin 1 beta): PMID 16798734

Transcription factor: Il17a (interleukin 17A)
